Caption: A proposed model of miRNAs involved in Al, Cd and salt responses in barley roots. Downregulation of miR390-5p, miR166a and miR166a-3p promotes the process of cell wall formation and modification, thus alleviating Al detoxification. Upregulation of miR393-5p and miR159-5p can repress later root emergence through controlling the module of the auxin signaling pathway combined with MPK under Cd conditions. To alleviate root inhibition, miR160a-5p and miR172b-5p are significantly downregulated, thus increasing the expression of ARFs. Two miR156 family members, miR156a-3p and miR156d-3p, are downregulated, probably leading to reduced ROS scavenging and enhanced gibberellin synthesis after salt treatment. Contrary to Al and Cd treatments, repressed miR396e-5p under salt conditions promotes root growth through the accumulation of GRFs.
Paper: Identification of microRNAs Responding to Aluminium, Cadmium and Salt Stresses in Barley Roots. Liuhui Kuang, et al. Plants (Basel). 2021 Dec;10(12):2754. PMC8704135, F5
Pathway figure: Identification of microRNAs Responding to Aluminium, Cadmium and Salt Stresses in Barley Roots
